Functional roles, each with the reactions it catalyses.

Alanyl-tRNA synthetase (EC 6.1.1.7)
  (nothing) <=> Protein biosynthesis (rxn13782)

The SEED subsystem above is CBSS-257314.1.peg.488.
Class: Clustering-based subsystems > Hypothetical protein possible functionally linked with Alanyl-tRNA synthetase